Organism: Homo sapiens

Complexes listed under this subunit:
1. [this subunit] x2 [PDB; PDB:2x6l, PDB:1hum, PDB:1hun]

Subunit: CCL4